FBL promotes hepatocellular carcinoma tumorigenesis and progression by recruiting YY1 to enhance CAD gene expression
FBL promotes hepatocellular carcinoma tumorigenesis and progression by recruiting YY1 to enhance CAD gene expression. Yafei Zhi, et al. Cell Death Dis. 2025 Dec;16(1). PMC12034760, F0

A schematic diagram depicting the FBL-YY1-CAD signaling pathway and its regulatory role in HCC progression

Candidate Homo sapiens genes, from OCR of the figure and alias matching: RBPJ, FBL, YY1, CAD
